Compound: Cyanidin 3-O-3'',6''-O-dimalonylglucoside
KEGG compound C16289

## Properties
* Formula: C27H25O17
* Exact mass: 621.1092
* Mol weight: 621.48

## Reactions
* Cyanidin 3-O-(6-O-malonyl-beta-D-glucoside) + Malonyl-CoA <=> Cyanidin 3-O-3'',6''-O-dimalonylglucoside + CoA (R07885, EC 2.3.1.-)

## Pathways
* Anthocyanin biosynthesis (map00942)

## Classification
* Lipids > PK  Polyketides > PK12 Flavonoids > PK1201 Anthocyanidins
* Phytochemical compounds > Flavonoids > Flavonoids > Anthocyanidins and anthocyanins
* Glycosides > O-glycosides > Anthocyanin glycosides > Glycosylated cyanidin

## Cross-references
* PubChem: 47205597
* ChEBI: 80425
* LIPIDMAPS: LMPK12010138
* KNApSAcK: C00006799
* J-GLOBAL: J791.113K
